# Sulfur metabolism

Organism: Homo sapiens
Source: MitoCarta3.0 (Rath et al. 2021, PMID:33174596)

Members (11):
- ETHE1 (ETHE1 persulfide dioxygenase): (matrix)
- GOT2 (glutamic-oxaloacetic transaminase 2): (inner membrane)
- MPST (mercaptopyruvate sulfurtransferase): (inner membrane)
- MSRA (methionine sulfoxide reductase A): (matrix)
- MSRB2 (methionine sulfoxide reductase B2): (matrix)
- SLC25A14 (solute carrier family 25 member 14): (inner membrane)
- SLC25A30 (solute carrier family 25 member 30): (inner membrane)
- SQOR (sulfide quinone oxidoreductase): (inner membrane)
- SUOX (sulfite oxidase): (intermembrane space)
- TST (thiosulfate sulfurtransferase): (matrix)
- TSTD1 (thiosulfate sulfurtransferase like domain containing 1)

Parent terms: is a Metabolism
